Organism: Homo sapiens

Regulation collected from pathway and interaction resources:
- AR (Androgen receptor) regulates transcription of [this gene product] [HTRIdb; PMID 20610535]
- FOXP3 (Forkhead box protein P3) regulates transcription of [this gene product] [HTRIdb; PMID 20554955]
- STAT6 (Signal transducer and activator of transcription 6) regulates transcription of [this gene product] [PAZAR; PMID 21828071]
- Binding partners, no direction known: TMEM237 [HINT, HuRI; PMID 26595381]

Intercellular roles and location: intracellular, transmembrane, transmembrane predicted

Target: TMEM107
Identifier: Q6UX40
Protein name: Transmembrane protein 107